# Plscr1, phospholipid scramblase 1 (Mus musculus)

Lipid-related gene in the LIPID MAPS Proteome Database (LMP004129). Gene ID 22038. UniProt Q9JJ00.

Synonyms: MmTRA1a; MmTRA1b; Nor1; Tra1; Tra1a; Tra1b; Tras1; Tras2
Map Location: 9 E3.3 9
Cofactor: Name=Ca(2+); Xref=ChEBI:CHEBI:29108; Evidence={ECO:0000250};
Disease: Note=Participates in a chromosomal translocation that produces MMTRA1A which is leukemogenic to syngenic SL mice and athymic nude mice.
Function: May mediate accelerated ATP-independent bidirectional transbilayer migration of phospholipids upon binding calcium ions that results in a loss of phospholipid asymmetry in the plasma membrane. May play a central role in the initiation of fibrin clot formation, in the activation of mast cells and in the recognition of apoptotic and injured cells by the reticuloendothelial system. {ECO:0000269 PubMed:12010804}.
Function: May play a role in the antiviral response of interferon (IFN) by amplifying and enhancing the IFN response through increased expression of select subset of potent antiviral genes. May contribute to cytokine-regulated cell proliferation and differentiation. {ECO:0000269 PubMed:12010804}.
Induction: Up-regulated by SCF/KITL and GCSF/CSF3. {ECO:0000269 PubMed:12010804}.
Similarity: Belongs to the phospholipid scramblase family. {ECO:0000305}.
Subcellular Location: Membrane {ECO:0000250}; Single-pass type II membrane protein. Membrane; Lipid-anchor {ECO:0000250}; Cytoplasmic side. Nucleus {ECO:0000250}.
Tissue Specificity: Highly expressed in kidney, lung, liver and bone marrow, slightly in spleen, heart and macrophage.
GO function: calcium ion binding (ISS); CD4 receptor binding (ISS); DNA binding (IEA); epidermal growth factor receptor binding (ISS); phospholipid scramblase activity (ISS); RNA polymerase II core promoter proximal region sequence-specific DNA binding transcription factor activity involved in positive regulation of transcription (ISS); SH3 domain binding (ISS)
GO process: acute-phase response (IEP); cellular response to cytokine stimulus (IEP); cellular response to lipopolysaccharide (IEP); defense response to virus (IMP); intrinsic apoptotic signaling pathway (IDA); myeloid cell differentiation (IMP); negative regulation of protein binding (IDA); negative regulation of viral genome replication (IMP); phosphatidylserine biosynthetic process (IDA); phosphatidylserine exposure on apoptotic cell surface (IDA); phospholipid scrambling (IDA); positive regulation of apoptotic process (IGI); positive regulation of DNA topoisomerase (ATP-hydrolyzing) activity (ISS); positive regulation of innate immune response (IMP); positive regulation of intrinsic apoptotic signaling pathway in response to DNA damage (IDA); positive regulation of transcription from RNA polymerase II promoter (ISS); regulation of Fc receptor mediated stimulatory signaling pathway (ISS); regulation of mast cell activation (ISS); response to interferon-alpha (IMP)
GO component: cytosol (IDA); extracellular matrix (ISS); Golgi apparatus (ISS); integral component of plasma membrane (ISS); membrane raft (ISS); nucleolus (ISS); nucleus (IDA); plasma membrane (IDA)
Domains: Scramblase